# a 3R-hydroxy cis Δ5-dodecenoyl-[acp]  (Acyl carrier protein, acpP, UniProt P0A6A8)

Organism: Escherichia coli K-12

## Function
Carrier of the growing fatty acid chain in fatty acid biosynthesis.